Action of AdA in NAFLD
Adrenic acid: A promising biomarker and therapeutic target (Review). Ze Wang, et al. Int J Mol Med. 2025 Feb;55(2). PMC11611323, F3

Mechanism of action of AdA in NAFLD. Enhancing endogenous synthesis and decreasing catabolism of AdA in hepatic peroxisomes notably increases levels of AdA-free and AdA-containing phospholipids in the liver and plasma. This can lower hepatic glucose levels and decrease peroxisomal oxidation, contributing to liver steatosis. Exogenous AdA treatment elevates cellular ROS, decreases the expression of the antioxidant enzyme Gpx1, causes oxidative stress damage and impairs cell viability. AdA also raises mRNA levels of chemokines IL-8, MIP1β and MCP1, which promote inflammation and fibrosis. In vitro, exogenous AdA stimulation of TCR DNT cells induces apoptosis by downregulating the PI3K/AKT signalling pathway and its downstream molecule, c-Myc. This reduces GZMB secretion, increases pro-inflammatory CD4+ and CD8+ T cells and decreases anti-inflammatory CD8+ Treg levels, thereby diminishing the immunosuppressive function of TCRαβ DNT cells and advancing NAFLD progression. AdA, adrenic acid; NAFLD, non-alcoholic fatty liver disease; ROS, reactive oxygen species; Gpx, glutathione peroxidase; MIP, macrophage inflammatory protein; MCP, chemoattractant protein; TCR, T cell receptor; DNT, double-negative T; GZMB, granzyme B; Treg, regulatory T cell

Automatic matches of the figure's words to Homo sapiens gene names (unchecked): ADA, CD36, GPX1, CD4, GZMB
